A human network variation map (an asterisk marks a variant)

Members:
EGF-EGFR-RAS-ERK signaling pathway (N00001): EGF -> EGFR -> GRB2 -> SOS -> RAS -> RAF -> MEK -> ERK -> CCND1
EGF-overexpression to RAS-ERK signaling pathway (N00276): EGF* -> EGFR -> GRB2 -> SOS -> RAS -> RAF -> MEK -> ERK
TGFA-EGFR-RAS-ERK signaling pathway (N00229): TGFA -> EGFR -> GRB2 -> SOS -> RAS -> RAF -> MEK -> ERK
TGFA-overexpression to RAS-ERK signaling pathway (N00230): TGFA* -> EGFR -> GRB2 -> SOS -> RAS -> RAF -> MEK -> ERK
EREG-EGFR-RAS-ERK signaling pathway (N00277): EREG -> EGFR -> GRB2 -> SOS -> RAS -> RAF -> MEK -> ERK
EREG-overexpression to RAS-ERK signaling pathway (N00278): EREG* -> EGFR -> GRB2 -> SOS -> RAS -> RAF -> MEK -> ERK
AREG-EGFR-RAS-ERK signaling pathway (N00279): AREG -> EGFR -> GRB2 -> SOS -> RAS -> RAF -> MEK -> ERK
AREG-overexpression to RAS-ERK signaling pathway (N00280): AREG* -> EGFR -> GRB2 -> SOS -> RAS -> RAF -> MEK -> ERK
EGFR-overexpression to RAS-ERK signaling pathway (N00041): EGFR* -> GRB2 -> SOS -> RAS -> RAF -> MEK -> ERK
Mutation-activated KRAS/NRAS to ERK signaling pathway (N00012): (KRAS*,NRAS*) -> RAF -> MEK -> ERK -> CCND1
EGF-EGFR-PI3K signaling pathway (N00033): EGF -> EGFR -> PI3K -> PIP3 -> AKT -| BAD
EGF-overexpression to PI3K signaling pathway (N00281): EGF* -> EGFR -> PI3K -> PIP3 -> AKT
TGFA-EGFR-PI3K signaling pathway (N00231): TGFA -> EGFR -> PI3K -> PIP3 -> AKT -> MTOR
TGFA-overexpression to PI3K signaling pathway (N00232): TGFA* -> EGFR -> PI3K -> PIP3 -> AKT
EREG-EGFR-PI3K signaling pathway (N00282): EREG -> EGFR -> PI3K -> PIP3 -> AKT -> MTOR -> S6K
EREG-overexpression to PI3K signaling pathway (N00283): EREG* -> EGFR -> PI3K -> PIP3 -> AKT -> S6K
AREG-EGFR-PI3K signaling pathway (N00284): AREG -> EGFR -> PI3K -> PIP3 -> AKT -> MTOR -> S6K
AREG-overexpression to PI3K signaling pathway (N00285): AREG* -> EGFR -> PI3K -> PIP3 -> AKT -> S6K
EGFR-overexpression to PI3K signaling pathway (N00042): EGFR* -> PI3K -> PIP3 -> AKT -> MTOR -> S6K
EGF-EGFR-RAS-PI3K signaling pathway (N00030): EGF -> EGFR -> GRB2 -> SOS -> RAS -> PI3K -> PIP3 -> AKT -| BAD
Mutation-activated KRAS/NRAS to PI3K signaling pathway (N00032): (KRAS*,NRAS*) -> PI3K -> PIP3 -> AKT -| BAD
EGF-EGFR-RAS-RalGDS signaling pathway (N00103): EGF -> EGFR -> GRB2 -> SOS -> RAS -> RALGDS -> RAL
Mutation-activated KRAS to RalGDS signaling pathway (N00104): KRAS* -> RALGDS -> RAL
Wnt signaling pathway (N00056): WNT -> (FZD+LRP5/6) -> (DVL+FRAT) -| (GSK3B+AXIN+APC) -| CTNNB1 -> TCF/LEF => (MYC,CCND1)
Mutation-inactivated APC to Wnt signaling pathway (N00057): (GSK3B+AXIN) // APC* // CTNNB1 -> TCF/LEF => (BIRC5,MYC,CCND1)
Mutation-activated CTNNB1 to Wnt signaling pathway (N00058): (GSK3B+AXIN+APC) // CTNNB1* -> TCF/LEF => (BIRC5,MYC,CCND1)
TGF-beta signaling pathway (N00063): TGFB -> (TGFBR2+TGFBR1) -> (SMAD2,SMAD3) == SMAD4
Mutation-inactivated TGFBR2 to TGF-beta signaling pathway (N00064): (TGFBR2*+TGFBR1) // (SMAD2,SMAD3)
Mutation-inactivated SMAD2 to TGF-beta signaling pathway (N00065): (TGFBR2+TGFBR1) // (SMAD2*,SMAD3)
Intrinsic apoptotic pathway (N00098): (PMAIP1,BBC3,BAD,BCL2L11) -| (BCL2,BCL2L1) -| (BAX,BAK1) -> CYCS == APAF1 -> CASP9 -> (CASP3,CASP7)
Mutation-inactivated BAX to apoptotic pathway (N00099): BAX* // CYCS
DCC-apoptotic pathway (N00101): CASP3 -> DCC -> (CASP9+APPL1) -> CASP3
Loss of DCC to DCC-apoptotic pathway (N00102): CASP3 // DCC* // (CASP9+APPL1)
Mutation-inactivated TP53 to transcription (N00115): TP53* // (CDKN1A,GADD45,BAX,BAK1,DDB2,POLK)

The map described above: Colorectal cancer
KEGG network variation map nt06260, Homo sapiens
Category: Disease view; Cancer

Diseases:
Colorectal cancer (H00020)

Cross-references:
PATH: hsa05210
